SdsN regulon
Escherichia coli K-12 MG1655, RegulonDB 14.5

Encoded by: sdsN
Also called: SdsN
Regulator type: small RNA
Targets: 3 genes (0 activated, 3 repressed, 0 both)
Sequences: binding site in capitals, flanks in lower case

Regulated transcription units and genes:
- nfsA: nfsA, NADPH-dependent nitro/quinone reductase NfsA
    repressor, site aaaagataatGACGCCaaccattgaa at 4.5 from the first gene; strong evidence (site mutation). PMID 27166377
- hmp: hmp, nitric oxide dioxygenase
    repressor, site ccatatgcttGACGCtcaaaccatc at 8.0 from the first gene; strong evidence (site mutation). PMID 27166377
- narP: narP, DNA-binding transcriptional dual regulator NarP
    repressor, site gagactactaTGCCTGAagcaacacct at 4.0 from the first gene; strong evidence (site mutation). PMID 27166377
